MNXR104516: Sulfolipid transport (18:1(11Z)/16:0)

Reaction: Sulfoquinovosyldiacylglycerol (1-(11Z)-octadecenoyl,2-hexadecanoyl, 18:1(11Z)/16:0) [side 1] = Sulfoquinovosyldiacylglycerol (1-(11Z)-octadecenoyl,2-hexadecanoyl, 18:1(11Z)/16:0) [side 2]
Mass and charge balanced. Transport between compartments.

The same reaction in each source database:
- BiGG SQDG18111Z160th (Sulfolipid transport (18:1(11Z)/16:0)): Sulfoquinovosyldiacylglycerol (1-(11Z)-octadecenoyl,2-hexadecanoyl, 18:1(11Z)/16:0) [cytosol] = Sulfoquinovosyldiacylglycerol (1-(11Z)-octadecenoyl,2-hexadecanoyl, 18:1(11Z)/16:0) [chloroplast]
- ModelSEED rxn34407 (sulfolipid transport (18:1(11Z)/16:0); R_SQDG18111Z160th): Sulfoquinovosyldiacylglycerol (1-(11Z)-octadecenoyl,2-hexadecanoyl, 18:1(11Z)/16:0) [outside] = Sulfoquinovosyldiacylglycerol (1-(11Z)-octadecenoyl,2-hexadecanoyl, 18:1(11Z)/16:0) [inside]
